A compound

Properties
Formula: C31H52O
Exact mass: 440.4018
Mol weight: 440.74

Reactions
Cycloartenol + S-Adenosyl-L-methionine <=> this compound + S-Adenosyl-L-homocysteine (R07481, EC 2.1.1.41)
this compound + 2 Ferrocytochrome b5 + Oxygen + 2 H+ <=> 4alpha-(Hydroxymethyl)-4beta,14alpha-dimethyl-9beta,19-cyclo-5alpha-ergost-24(24(1))-en-3beta-ol + 2 Ferricytochrome b5 + H2O (R12368, EC 1.14.18.10)
this compound + 6 Ferrocytochrome b5 + 3 Oxygen + 6 H+ <=> 3beta-Hydroxy-4beta,14alpha-dimethyl-9beta,19-cyclo-5alpha-ergost-24(24(1))-en-4alpha-carboxylate + 6 Ferricytochrome b5 + 4 H2O (R12377, EC 1.14.18.10)

Pathways
Steroid biosynthesis (map00100)
Metabolic pathways (map01100)
Biosynthesis of secondary metabolites (map01110)

Modules
Phytosterol biosynthesis, squalene 2,3-epoxide => campesterol/sitosterol (M00917)

Classification
Lipids > ST  Sterol lipids > ST01 Sterols > ST0110 Cycloartanols and derivatives
Phytochemical compounds > Terpenoids > Steroids > Cycloartane

This compound is 24-Methylidenecycloartanol.
KEGG compound C08830
Also called: 4alpha,4beta,14alpha-Trimethyl-9beta,19-cyclo-5alpha-ergost-24(24(1))-en-3beta-ol; 24-Methylenecycloartanol; 9,19-Cyclolanostan-3-o1, 24-methylene-, (3beta)-

Cross-references
CAS: 1449-09-8
PubChem: 11023
ChEBI: 1307
LIPIDMAPS: LMST01100001
KNApSAcK: C00003661
NIKKAJI: J113.713A
